Relations of Homo sapiens CLIP1 in Comparative Toxicogenomics Database, through Pathway Commons
This database curates links between chemicals and genes. Its gene-to-gene pairs are inferred by rule, often only because both genes are linked to the same chemical, so the cited papers may not show a direct effect.

CLIP1 has its expression controlled by NOG [PMID 27188386]; STAT1 [PMID 16574066].
CLIP1 has its state changed by AQP7 [PMID 11972053, 32406909]; AQP9 [PMID 11972053, 19341753, 32406909]; AS3MT [PMID 28537708, 32406909]; CTSL [PMID 23968587, 32406909]; GSTO1 [PMID 16930657, 32406909]; PNP [PMID 12928150, 19248796, 32406909]; SLCO1B1 [PMID 16479312, 32406909].
CLIP1 is affected by 2,2',4,4'-Tetrabromodiphenyl ether [PMID 31675489]; 2,4,6-tribromophenol [PMID 31675489]; 2,4-dibromophenyl 2,4,6-tribromophenyl ether [PMID 31675489]; Aflatoxin B2 alpha [PMID 30157460]; Bisphenol B [PMID 34186270]; Copper [PMID 20971185]; Enterolactone [PMID 19167446]; FR900359 [PMID 37730182]; Lactic Acid [PMID 30851411]; Silver [PMID 26014281]; Vitamin E [PMID 19244175]; acrolein [PMID 32699268, 32845096]; afimoxifene [PMID 21233418]; all-trans-retinoic acid [PMID 16574066]; alpha-pinene [PMID 32699268]; arsenite(3-) [PMID 32406909]; benzo[a]pyrene [PMID 27901495]; benzo[a]pyrene diol epoxide I [PMID 19150397]; bilirubin IXalpha [PMID 20196124]; bisphenol A [PMID 30903817, 31601247, 31675489]; bisphenol F [PMID 34186270]; butanal [PMID 26079696]; caffeine [PMID 35688186]; cannabidiol [PMID 30096889]; clorgyline [PMID 19691856].
CLIP1 is affected by cocaine [PMID 18000554]; copper(II) sulfate [PMID 19549813]; coumarin [PMID 35688186]; coumestrol [PMID 19167446]; cyclosporin A [PMID 20106945, 25562108, 27989131]; dorsomorphin [PMID 27188386]; doxorubicin [PMID 16404146, 29803840]; estrogen [PMID 21233418]; formaldehyde [PMID 20655997]; gallic acid [PMID 34408198]; geldanamycin [PMID 26705709]; hexadecanoic acid [PMID 28073184]; ivermectin [PMID 32959892]; menadione [PMID 20044591]; methylmercury chloride [PMID 23179753, 28001369]; nickel atom [PMID 19031421]; ozone [PMID 32699268, 32845096]; paracetamol [PMID 21420995, 29067470]; perfluorononanoic acid [PMID 32588087]; phenobarbital [PMID 19159669]; sunitinib [PMID 31533062]; tetrahydropalmatine [PMID 20109541]; trichostatin A [PMID 24935251, 26272509, 27188386]; valproic acid [PMID 23179753, 24935251, 25979313, 26272509, 27188386, 28001369 and 1 more]; volatile organic compound [PMID 32699268].
CLIP1 is affected by vorinostat [PMID 27188386].
CLIP1 is in a complex with G3BP1.